2-acyl-sn-glycero-3-phosphate

SwissLipids class SLM:000043205.
Abbreviation: LPA
Synonyms: Lysophosphatidate
Parent class: 2-acylglycero-3-phosphate
Formula: C4H6O7PR
SMILES: OC[C@H](COP([O-])([O-])=O)OC([*])=O
ChEBI: CHEBI:64982
Lipid structures in the class: 84
PMIDs: 21393252

H2O + 2-acyl-sn-glycero-3-phosphocholine => 2-acyl-sn-glycero-3-phosphate + choline + H+ (RHEA:41713), catalysed by ENPP2 (Homo sapiens)
2-acyl-sn-glycero-3-phospho-L-serine + H2O => L-serine + 2-acyl-sn-glycero-3-phosphate + H+ (RHEA:41717), catalysed by ENPP2 (Homo sapiens)
Proteins acting on it or on its members in Homo sapiens (Human): ENPP2 (Autotaxin)